Pathway figure: Putative ASBT transport cycle
Paper: Transmembrane Helix 1 Contributes to Substrate Translocation and Protein Stability of Bile Acid Transporter SLC10A2. Tatiana Claro da Silva, et al. J Biol Chem. 2011 Aug 5;286(31):27322-27332. PMC3149326, F10

Caption: Putative ASBT transport cycle. The proposed mechanism was based on the established 7 transmembrane domain topology () and putative 2:1 sodium:substrate stoichiometry (), as well as current and previous publications. Direct interaction of sodium (orange) or bile acid (blue) with amino acid residues is denoted as dotted lines, while translocation through reputed substrate pathways is shown as full arrows. Transmembrane domains (TM1–7) and extracellular loops (EL1–3) are shown in gray, and amino acid residues involved in substrate interactions, or that line the substrate pathway, are visualized. Intracellular loops are omitted for clarity. Circled numbers describe each proposed step: (1) Stabilization of the 1st Na+ ion within EL3 via the negatively charged sodium sensor Glu261 (, , ) and cation-π forces with the Phe278 aromatic ring (); (2) Na+ binding triggers conformational changes that will facilitate its own permeation, and (3) simultaneously favor binding of the sodium sensor Asn122 (, ) to the 2nd Na+ ion, which is further stabilized by amino-aromatic/cation- π interactions with Phe287 and the amide proton in Asn27. (4) Structural changes induced by binding/stabilization of the 2nd Na+ will render the binding pocket formed by Glu282, Leu283, and Asn2 (), and possibly Asp124, available to interact with the bile acid (BA−), leading to coupled Na+ and BA− translocation through translocation pathways in TM1 (current work), TM6 () and TM7 (), and exit into the cytoplasm through TM3 (, ) and TM4 () (5). Involvement of TM2 and TM5 in substrate/ion binding or translocation remains to be investigated.
